MNXR157785: Transport of GlnHisLys, Extracellular

Reaction: PMF (MNXM01) [side 1] + Gln-His-Lys (MNXM744707) [side 1] = PMF (MNXM01) [side 2] + Gln-His-Lys (MNXM744707) [side 2]
Mass and charge balanced. Transport between compartments.

The same reaction in each source database:
- BiGG GLNHISLYSt (Transport of GlnHisLys, Extracellular): H+ [cytosol] + Glutaminyl-Histidyl-Lysine [cytosol] = H+ [extracellular] + Glutaminyl-Histidyl-Lysine [extracellular]
- VMH GLNHISLYSt: h [extracellular] + Glutaminyl-Histidyl-Lysine [extracellular] => h [cytosol] + Glutaminyl-Histidyl-Lysine [cytosol]
